Targeting the Ang2/Tie2 Axis with Tanshinone IIA Elicits Vascular Normalization in Ischemic Injury and Colon Cancer
Targeting the Ang2/Tie2 Axis with Tanshinone IIA Elicits Vascular Normalization in Ischemic Injury and Colon Cancer. Wei Zou, et al. Oxid Med Cell Longev. 2021;2021:7037786. PMC8598375, F7

Tan IIA normalizes vessels in tumors and ischemic injury via regulating the Ang2/Tie2 signaling pathway. It revealed that Tan IIA maintained vascular stability by targeting the Ang2-Tie2-AKT-MLCK cascade.

Possible Homo sapiens genes, matched automatically to the figure's text: ANGPT1, TM7SF2, RN7SL263P, AKT1, AKT2, AKT3, ANGPT2, VPS51, TEK, MLC1
